Reaction: alpha-D-ribose 1-phosphate + ADP = H(+) + AMP + alpha-D-ribose 1,5-bisphosphate
Mass and charge balanced.
Compounds:
- alpha-D-ribose 1-phosphate (MNXM1103205; chebi:57720), C5H9O8P, charge -2, SMILES O=P([O-])([O-])O[C@H]1O[C@H](CO)[C@@H](O)[C@H]1O
- ADP (MNXM40333; chebi:456216), C10H12N5O10P2, charge -3, SMILES NC1=NC=NC2=C1N=CN2[C@@H]1O[C@H](COP(=O)([O-])OP(=O)([O-])[O-])[C@@H](O)[C@H]1O
- H(+) (MNXM1; mnx:PROTON), H, charge 1, SMILES [H+]
- AMP (MNXM728294; chebi:456215), C10H12N5O7P, charge -2, SMILES NC1=NC=NC2=C1N=CN2[C@@H]1O[C@H](COP(=O)([O-])[O-])[C@@H](O)[C@H]1O
- alpha-D-ribose 1,5-bisphosphate (MNXM740983; chebi:68688), C5H8O11P2, charge -4, SMILES O=P([O-])([O-])OC[C@H]1O[C@H](OP(=O)([O-])[O-])[C@H](O)[C@@H]1O

The same reaction in each source database:
- KEGG: ADP + alpha-D-Ribose 1-phosphate <=> AMP + D-Ribose 1,5-bisphosphate
- MetaCyc: ADP + alpha-D-ribose-1-phosphate => AMP + alpha-D-ribose 1,5-bisphosphate + H+
- Rhea: alpha-D-ribose 1-phosphate + ADP = alpha-D-ribose 1,5-bisphosphate + AMP + H(+)
- ModelSEED: ADP + Ribose 1-phosphate = AMP + 2 H+ + Ribose 1,5-bisphosphate

Names: ADP:alpha-D-ribose-1-phosphate 5-phosphotransferase; alpha-D-ribose-1-phosphate 5-kinase (ADP)
EC numbers: 2.7.1.212 (alpha-D-ribose-1-phosphate 5-kinase (ADP))
Source identifiers: KEGG R11535, MetaCyc RXN-17337, Rhea 49416, ModelSEED rxn41476
MetaNetX MNXR114828
